Cancer activates Stat3 in muscle to stimulate loss of muscle mass via two signaling pathways
Inhibition of Stat3 Activation Suppresses Caspase-3 and the Ubiquitin-Proteasome System, Leading to Preservation of Muscle Mass in Cancer Cachexia. Kleiton Augusto Santos Silva, et al. J Biol Chem. 2015 Apr 24;290(17):11177-11187. PMC4409274, FIGURE 7

Cancer activates Stat3 in muscle to stimulate loss of muscle mass via two signaling pathways. In one pathway, p-Stat3 stimulates caspase-3 transcription and activity. In a second pathway, p-Stat3 stimulates C/EBPδ expression and activity, which increases myostatin and MAFbx/Atrogin-1 and MuRF-1. Both pathways result in protein losses in muscle.

Possible Homo sapiens genes, matched automatically to the figure's text: STAT3, SMAD2, SMAD3
